Relations of Homo sapiens SP1 in PhosphoSitePlus, through Pathway Commons

SP1 has its phosphorylation controlled by AKT1 [PMID 22718198]; ATM [PMID 17609267, 18171990, 18619531, 21712546, 22826432, 25355892 and 2 more]; ATR [PMID 17609267, 18171990, 18619531, 22826432, 25355892, 35124373 and 1 more]; CDK1 [PMID 11904305, 14593115, 14744793, 16377629, 18199680, 18239466 and 10 more]; GSK3B [PMID 18239466, 19372209, 30181396]; MAPK1 [PMID 11904305, 14593115, 14744793, 15302935, 16377629, 16964243 and 27 more]; MAPK3 [PMID 11904305, 14593115, 14744793, 15302935, 16377629, 16964243 and 27 more]; MAPK8 [PMID 11904305, 14593115, 14744793, 16377629, 18199680, 18239466 and 10 more]; PRKCI [PMID 15302935, 16964243, 17049555, 18239466, 19318349, 21097497 and 12 more]; PRKCZ [PMID 16943418, 17049555, 18258854, 18669648, 19464346, 20953893 and 5 more].
SP1 has its state changed by AKT1 [PMID 22718198, 26385185].